Diethylnitrosamine (part 1 of 7)
Mus musculus, Comparative Toxicogenomics Database, MeSH D004052

Diethylnitrosamine results in increased expression of mRNA:
- Abcb1a, Abcd2, Abhd2, Abhd5, Abi2, Abi3bp, Acsl3, Acsl4, Aebp1, Agfg1, Airn, Ajuba, Akr1b1, Akr1c18, Alcam, Aldh18a1, Aldh1b1, Alox5, Amot, Angptl8, Anxa3, Aph1b, Aplnr, Apoa4, Apom, App, Arhgap22, Armcx3, Arpc1b, B4galt6, Bcas1, Bcl10, Bcl2, Bcl2l11, Bcl2l14, Bco1, Bex1, Bex2, Bex3, Bicc1, Blnk, Bmal2, Bmp7, Bmp8b, Cacna1b, Cacna1c, Calml4, Casp12, Casp4, Catsperd, Cav1, Cav2, Cavin2, Ccdc120, Ccdc149, Ccdc68, Ccne1, Cd14, Cd1d2, Cd276, Cd2ap, Cd40, Cd93, Cdh1, Cdh17, Cdhr2, Cdkn2a, Cdkn2b, Cdkn3, Celsr2, Cgref1, Chka, Chmp4c, Chrna4, Chsy3, Cidea, Cidec, Clcf1, Cldn7, Cobl, Col4a1, Col4a3, Col4a4, Col4a5, Colec11, Coq8b, Cox5b, Csn3, Ctps2, Ctsc, Cxadr, Cxcl14, Cxcl17, Cyb561, Cyp17a1, Cyp2b13, Cyp2b9, Cyp39a1, Cyp51, D17H6S56E-5, Dab1, Dapk2, Ddr1, Dhcr7, Dntt, Dpy19l3, Drc1, Dusp5, Dusp6, Dynll1, Elovl7, Emcn, Enpp1, Entpd2, Ero1b, Esm1, Etv5, F11r, F2rl1, Fabp5, Fads2, Fam110c, Fam3c, Fam81a, Fblim1, Fgl2, Fkbp11, Fndc3b, Fscn1, Fst, Fzd3, G6pdx, Galnt6, Gas1, Ggta1, Glipr1, Glis3, Golm1, Golm2, Gpc3, Gpc6, Gprc5b, Grhl1, Grk3, Gspt2, Hilpda, Hmgcr, Hmgcs1, Hsbp1l1, Hsf2bp (PMID 24535843)
- Hspa4l, Ica1, Id1, Ier3, Ifi27l2b, Ifngr1, Igdcc4, Il1rn, Il33, Inhbb, Inpp1, Ipcef1, Irx3, Itga6, Itih5, Itpripl2, Kazald1, Kbtbd13, Kctd3, Kdelr3, Kif13a, Kif5c, Klf4, Klf6, Klhl13, Klk1b4, Krt23, Cers6, Lepr, Lratd2, Lrrc24, Lss, Lysmd2, Macir, Maff, Mansc1, Map4k4, Marveld3, Mcm10, Mep1b, Miox, Mllt3, Mmp12, Msantd3, Msrb3, Mtcl1, Mtmr11, Myadm, Mycn, Myo5c, Neat1, Nfe2, Nid1, Nipal1, Nlrp12, Npc1l1, Npdc1, Nrg1, Nt5e, Nucb2, Nup58, Nupr1, Nxn, Ocstamp, Ogn, Osbpl3, Pak1, Panx1, Pawr, Pbk, Pcdh17, Pck2, Pcsk9, Pde6c, Pdlim7, Pdp1, Pdzk1ip1, Peg3, Pgm1, Pgm3, Phgdh, Plch1, Pld1, Plek2, Plpp2, Pls1, Plxnb1, Pnpla3, Pnpla5, Pold4, Ppl, Prelid2, Prom1, Prom2, Prss8, Prtn3, Psat1, Psg18, Psph, Ptgfrn, Ptgr1, Ptpre, Pygb, Rab23, Rab34, Rab3d, Rad51b, Rapgef5, Rasa2, Rasgrp2, Rcan3, Rgs16, Rgs20, Rhbdf1, Rhoc, Rims2, Rnf225, Rnf39, Robo1, Rogdi, Rp2, Rtkn, Rundc3b, Runx2, S100a11, S1pr3, Samd4, Sccpdh, Scel, Sectm1a, Sel1l3, Serpina12, Serpinb6b, Sgsm1, Sh3pxd2b, Slc1a4, Slc22a27, Slc24a3, Slc25a30, Slc39a4, Slc41a3, Slc66a3, Slc7a7, Slpi, Smim22, Smpd3, Smpdl3b, Socs5, Sox4, Sparc (PMID 24535843)
- Spc25, Specc1, Spink1, Sprr1a, Spry2, Sqle, Stambpl1, Sult2a2, Sybu, Tbc1d31, Tc2n, Tceal8, Tceal9, Tent5a, Tent5c, Tff3, Tgfbr2, Tinag, Tlr1, Tmc5, Tmed6, Tmem229a, Tmem45b, Tmem71, Tmem86a, Tnfrsf12a, Tnfrsf18, Tnfrsf21, Tnfsf13os, Tnik, Trib3, Trim2, Trpm4, Tspan2, Tspan8, Tstd1, Tubb2a, Tuft1, Uap1l1, Ubtd2, Unc119, Vasp, Vnn1, Wfdc12, Wfdc15b, Wnk4, Zfp462, Zfp7, Zfp704 (PMID 24535843)
- Abca3, Abtb2, Aco2, Afm, Agxt, Ahsa1, Ap2b1, Arg1, Arhgap19, Arhgap5, Arhgef19, Arl5a, Arrb1, Asb14, Asns, Atp11c, Atp8b4, B2m, B3gat1, Bckdhb, Bst2, C1qc, Capza2, Cdk2ap2, Cib3, Clock, Col6a1, Cpeb2, Ctss, Cyb5a, Cyp2d13, Cyp2d22, Cyp3a13, Cyp3a44, Cyp4f16, Dct, Dguok, Dusp1, DYNLT1, Elob, Epor, Evi2b, Exoc8, Fam20b, G6pc1, Gadd45g, Gbp9, Gfer, Gimap7, Glo1, Gstm2, H19, H2-T13, Hira, Hnrnpc, Hsd17b11, Hspa1b, Hspd1, Htr2a, Id3, Igf1, Kcnab1, Kcnj14, Klf10, Klf12, Lrp1, Malat1, Megf9, Mug1, Mug2, Nat8, Nat8f5, Ndrg1, Ndufa12, Ndufa7, Nkx6-2, Nlrp3, Npr2, Nrn1, Oat, Olfm1, Or52e4, Or5ac21, P2rx4, P2rx7, Pard6a, Pebp1, Pigr, Pla1a, Pla2g2c, Plaat3, Pnrc1, Ppm1k, Ppp1r37, Rab6b, Rabgap1l, Rbbp4, Rbp1, Rhoh, Rpl17, Rpl27a, Rpl32, Rpl35, Rpl41, Rpl9, Sbp, Scd2, Scgb1c1, Scn8a, Sctr, Serf2, Sh2d6, Slc16a10, Slc19a2, Slc25a48, Slc47a1, Smox, St7, Syt5, Tln1, Tmem98, Tmprss3, Tmsb4x, Trappc5, Trpm1, Ubc, Ugt2b1, Utrn, Veph1, Vim, Vsig10, Vsig4, Wwox, Zcchc18, Zfp300, Zfp36l1, Zzz3 (PMID 17942915)
- Aebp2, Anapc5, Angptl2, Anln, Asf1b, Atm, Aurka, Birc5, Brca1, Brca2, Bub1, Casp8ap2, Cbx5, Ccna2, Ccnb1, Ccnb2, Ccnf, Cdc20, Cdc25c, Cdc45, Cdc6, Cdca3, Cdca5, Cdca7, Cdca8, Cdk1, Cdk2, Cdkn1c, Cdt1, Cenpa, Chaf1b, Chek1, Ckap2, Cks1b, Cks2, Crabp1, Dck, Dek, Dnajc9, Dnm1, Dnmt1, Dok1, Dtymk, E2f1, Ect2, Egr1, Ei24, Ephx1, Ercc5, Etv4, Ezh2, Fbln1, Fen1, Fez1, Fignl1, Foxm1, Gja1, Gmnn, Hat1, Hmga2, Hmgb2, Hmgb3, Hmgn1, Hmgn2, Hnrnpu, Idh2, Incenp, Kif11, Kif20a, Kif22, Kif23, Kif2c, Kif4, Kif5a, Lig1, Lmo7, Ltbp4, Mad2l1, Map4, Mcm2, Mcm3, Mcm4, Mcm5, Mcm7, Mdm2, Mki67, Mre11a, Msh2, Nasp, Ncaph, Nek2, Notch1, Orc6, Pcna, Perp, Phc1, Plk1, Plk4, Pltp, Pml, Pola1, Pold1, Prc1, Prdx4, Prim1, Rad21, Rad51, Rad51ap1, Rbl1, Rfc1, Rfc2, Rfc5, Rpa1, Rrm1, Rrm2, Slk, Smc2, Smc4, Smoc2, St3gal4, Stmn1, Tcf19, Tfdp1, Tipin, Tk1, Tmpo, Top2a, Topbp1, Trip13, Ttk (PMID 17854601)
- Adamts1, Anxa2, Cbr1, Cd36, Cd63, Col4a2, Crat, Ctsb, Ctsl, Cyp4a14, Ets2, Fabp4, Hdac1, Igfbp1, Igfbp2, Impact, Itln1, Krt8, Lcn2, Lgals3bp, Lpcat3, Lpl, Ly6d, Orm2, Palmd, Pex11a, Plin2, Plscr1, Rbm3, Rpl12, Rpl36, Slc16a1, Slc4a4, Sqstm1, Tagln2, Tm4sf4, Vnn3 (PMID 12771043)
- Aaas, Bcl2l1, Ces2e, Cyp2a22, Ddit4l, Eda2r, Emp2, Enc1, Exoc4, Fam110a, Fbxw9, Gria3, Grina, Gtse1, Ly6e, Lzic, Mbl2, Mybl1, Nfe2l2, Nqo1, Nudcd2, Phlda3, Polk, Psrc1, Pvt1, Rhbdf2, Ripk4, Sesn2, Sulf2, Tmem43, Tnfrsf10b, Trp53inp1, Tubb6, Vcam1, Zmat3 (PMID 21607683)
- Card10, Casp9, Ccnd1, Ccnh, Cited2, Cyp7a1, Ddit3, Efna1, Fgf1, Fmo3, Gadd45b, Hgf, Hspb1, Il1b, Il6, Irf1, Jun (PMID 18691550)
- Aen, Btg2, Ccng1, Cyp21a1, Cyp4a10, Fos, Gdf15, Hmox1, Mbd1, Myc, Net1, Plk2, Ppp1r3c, Rcan1, Tubb4b (PMID 19100860)
- Ifnb1, Ifng, Ltb, Tgfb1, Tgfb3, Tnf (PMID 15765122)
- Hras, Iqgap1, Kras, Mras, Nras (PMID 26464624)
- Cdkn1a, Cdkn2c, Serpine1, Tgfb2 (PMID 18282651)
- Ctnnb1, Egfr, Gli1, Smo (PMID 27058323)
- Mir22, Mir409, Mir543 (PMID 29777724)
- Afp, H3f4 (PMID 15766596)
- Atr, Cxcl1 (PMID 19919837)
- Bax, Casp3 (PMID 18056438)
- Cp, Tfrc (PMID 19061943)
- Gclc, Gss (PMID 35523338)
- Mmp13, Mmp9 (PMID 16284949)
- Tpm1, Vegfb (PMID 18597072)
- Uba1, Ubd (PMID 18506893)
- Cdc25b (PMID 19996281)
- Ggt1 (PMID 27746196)
- Igf2 (PMID 12127304)
- Mgat4a (PMID 20524982)

Diethylnitrosamine results in decreased expression of mRNA:
- Aadat, Abhd15, Ablim3, Acot1, Acsm1, Acsm5, Adamdec1, Adgrv1, Adh4, Agmat, Aifm3, Akr1c19, Alas2, Ang, Aox3, Arhgef37, Asic5, Atp8b4, Atrnl1, Avpr1a, Bco2, Bdh2, Bmf, Bmp5, C4b, C6, C8b, Ca1, Ca14, Ca5a, Ccdc162, Cd163, Ces1e, Ces1f, Ces1g, Ces2a, Cfhr1, Cib2, Clcn2, Clec1b, Clec4f, Cmbl, Cnmd, Colec10, Corin, Crygn, Csad, Csrp2, Csrp3, Cyp1a2, Cyp27a1, Cyp2c37, Cyp2c38, Cyp2c39, Cyp2c54, Cyp2f2, Cyp2g1, Cyp46a1, Cyp4f15, Cyp8b1, Dach2, Dcn, Dhtkd1, Dipk1a, Dkk4, Dmgdh, Dmrta1, Dnase2a, Dock8, Ecm1, Erp27, Etfbkmt, Etnppl, Fabp7, Fam25a, Fitm1, Fn3k, G6pc1, Gas2, Gdf10, Glo1, Gnmt, Gsta2, Hacl1, Hand2, Hpd, Hsd3b2, Hsd3b5, Ifitm1, Igfbp5, Kcnt2, Keg1, Klf1, Lama3, Leap2, Lect2, Lgr5, Lhpp, Lhx2, Lipc, Lrat, Lrit1, Lrit2, Lrtm1, Lum, Ly6a, Macrod1, Mamdc2, Mbl1, Mup10, Mup5, Nat1, Nat8, Nat8f1, Ndrg2, Neb, Nebl, Nnmt, Npr2, Nr1i3, Nrep, Ntn1, Obp2a, Olig1, Orm3, Pard3b, Pcolce2, Pdgfra, Pdzrn3, Pecr, Plekhb1, Pm20d2, Pon1, Prodh, Ptbp1, Pth1r, Ranbp3l, Rfx4, Rgn, Ripor2, Rnase4, Rspo3, Saa1, Sema3d, Serpina3k, Serpine2, Slc22a30, Slc22a7, Slc25a42, Snhg11 (PMID 24535843)
- Sord, Sugct, Sult1b1, Sult2a8, Suox, Tcf21, Tnfrsf11b, Tspyl4, Ttc7b, Ugt2b1, Ugt3a1, Ugt3a2, Vipr1, Wfdc21, Wnt2 (PMID 24535843)
- Baat, C4bp, C9, Cxcl12, Cyp26a1, Cyp2c29, Cyp2c50, Cyp4a10, Cyp4f14, Cyp7b1, Elovl3, Hsd3b3, Il1rap, Mup1, Myh1, Nr1h3, Oat, Pah, Phlda1, Selenbp2, Slc37a4, Trpv2 (PMID 12771043)
- Atp13a4, Atp2a1, Ctsc, Dbp, Gadd45b, Gkn3, H2-D1, Ifitm5, Itpkb, Krt13, Lancl1, Ms4a1, Or6c202, Pla2g2c, Slc22a4, Tsga10, Zfp3 (PMID 17942915)
- Adh6-ps1, Cyp2d40, Igfals, Nudt7, Serpinf1, Slc15a5, Sntg2, St3gal3, Sult1c2, Sult5a1, Wwox (PMID 21607683)
- Bag3, Cdkn2b, Cyp4a12a, Dnajb1, Dusp4, Ikbkg, Irak2, Plaat3, Trib1 (PMID 18691550)
- Cdkn1a, Cdkn2c, Dnmt1, Hdac1, Mcm7, Sirt1, Trp53, Trp73 (PMID 19996281)
- Fth1, Ftl1, Hamp, Slc11a2, Slc40a1, Tfr2 (PMID 19061943)
- Cat, Gpx1, Gsr, Sod1 (PMID 19107877)
- Ahr, Cdkn2d, Tgfb1 (PMID 18282651)
- Apc, Cdh1, Sfrp1 (PMID 27058323)
- Mir22, Mir409, Mir543 (PMID 29777724)
- Iqgap2, Iqgap3 (PMID 26464624)
- Slco1a4, Slco1b2 (PMID 25319454)
- Btg2 (PMID 18393292)
- Casp3 (PMID 34726822)
- Fut8 (PMID 20524982)
- Timp1 (PMID 23288052)

Diethylnitrosamine results in increased expression of protein:
- Ccna2, Cdk2, E2f1, Mcm7, Mre11a, Msh2, Pcna, Rbl1 (PMID 17854601)
- Ctnnb1, Fas, Nfkb1, Ptgs2, Rela, Traf1 (PMID 20583210)
- Atr, Cdkn2a, Chek1, Tert, Trp53 (PMID 19919837)
- Afp, Mmp2, Tgfb1, Vegfa (PMID 29859236)
- Hmox1, Hsbp1, Il1a, Nfkbia (PMID 18691550)
- Ccnd1, Mdm2, Rad51 (PMID 18506893)
- Cd44, Gli1, Smo (PMID 27058323)
- Bax, Slc3a2 (PMID 27553677)
- Cdk1, Rbl2 (PMID 19887370)
- Cyp2e1, Dpp4 (PMID 36442531)
- Gpt, Gstp1 (PMID 33290806)
- Jun, Myc (PMID 10425313)
- Mki67, Sod1 (PMID 17942915)
- Nme1, Nme2 (PMID 15928304)
- Acta2 (PMID 18522880)
- Bcl2 (PMID 34726822)
- Casp3 (PMID 36113623)
- Cdh1 (PMID 25319454)
- Il6 (PMID 17615358)
- Lpo (PMID 24144777)
- Mmp9 (PMID 16284949)
- Tfrc (PMID 19061943)
- Tnf (PMID 19996281)

Diethylnitrosamine results in decreased expression of protein:
- Egfr, Hgf, Met, Hgfac (PMID 20583210)
- Bax, Casp3, Pten (PMID 34726822)
- Slc11a2, Slc40a1, Tfr2 (PMID 19061943)
- Apc, Sfrp1 (PMID 27058323)
- Igf2r, Tgfb1 (PMID 8824503)
- Slco1a4, Slco1b2 (PMID 25319454)
- Cdkn1a (PMID 27151938)
- CYP3A4 (PMID 36442531)
- Nfkb1 (PMID 29859236)
- Trp53 (PMID 18506893)

Diethylnitrosamine results in increased phosphorylation of protein:
- Akt1, Gsk3b, Pdk1 (PMID 20583210)
- Atm (PMID 18506893)
- Foxm1 (PMID 18393292)
- Nfkbia (PMID 27151938)
- Rela (PMID 29859236)
- Smad3 (PMID 33290806)

Diethylnitrosamine affects the phosphorylation of protein:
- Gsk3b, Map2k1, Map2k2, Mapk3, Mtor, Rps6ka1 (PMID 24535843)

Diethylnitrosamine results in increased activity of protein:
- Casp3, Casp7 (PMID 21167249)
- Chuk, Mapk8 (PMID 15989949)
- Gpt (PMID 27836789)

Diethylnitrosamine results in increased secretion of protein:
- Il10, Il17a, Il1b, Il23a (PMID 27553677)

Diethylnitrosamine results in decreased activity of protein:
- Casp8 (PMID 31067004)
- Cat (PMID 19107877)
- Gsr (PMID 24144777)

Diethylnitrosamine results in increased mutagenesis of gene:
- Braf, Hras (PMID 15592514)

Diethylnitrosamine results in increased abundance of protein:
- Got1, Gpt (PMID 36113623)

Diethylnitrosamine results in increased expression of protein modified form:
- H2ax (PMID 27746196)
- Pik3r1 (PMID 34726822)

Diethylnitrosamine affects the expression of protein:
- Serpine1 (PMID 33290806)
- Wdr90 (PMID 23968726)

Diethylnitrosamine affects the expression of mRNA:
- Apaf1 (PMID 19996281)

Diethylnitrosamine results in increased cleavage of protein:
- Casp3 (PMID 27151938)

Diethylnitrosamine results in decreased abundance of protein:
- Cat (PMID 36113623)

Diethylnitrosamine results in decreased expression of protein modified form:
- Smad3 (PMID 33290806)

Interactions in context:
- A protein results in increased susceptibility to Diethylnitrosamine (PMID 15175105)
- MET protein inhibits the reaction [Diethylnitrosamine results in increased expression of ABCA3 mRNA] (PMID 17942915)
- [Diethylnitrosamine co-treated with Phenobarbital] results in increased expression of ABCB1A mRNA (PMID 24535843)
- [Piperonyl Butoxide co-treated with Diethylnitrosamine] results in increased expression of ABCC3 mRNA (PMID 19690152)
- [Diethylnitrosamine co-treated with Phenobarbital] results in increased expression of ABCC4 mRNA (PMID 24535843)
- [Piperonyl Butoxide co-treated with Diethylnitrosamine] results in increased expression of ABCC4 mRNA (PMID 19690152)
- [Diethylnitrosamine co-treated with kojic acid] results in increased expression of ABCC6 mRNA (PMID 17917374)
- [Diethylnitrosamine co-treated with kojic acid] results in increased expression of ABCC9 mRNA (PMID 17917374)
- [Diethylnitrosamine co-treated with kojic acid] results in increased expression of ABCD1 mRNA (PMID 17917374)
- [Diethylnitrosamine co-treated with kojic acid] results in increased expression of ABCF2 mRNA (PMID 17917374)
- [Diethylnitrosamine co-treated with kojic acid] results in decreased expression of ABHD1 mRNA (PMID 17917374)
- [Diethylnitrosamine co-treated with Phenobarbital] results in increased expression of ABHD12 mRNA (PMID 24535843)
- [Diethylnitrosamine co-treated with Phenobarbital] results in decreased expression of ABI3BP mRNA (PMID 24535843)
- [Piperonyl Butoxide co-treated with Diethylnitrosamine] affects the methylation of ABR gene (PMID 23968726)
- ABTB1 protein affects the susceptibility to Diethylnitrosamine (PMID 38866194)
- [ABTB1 protein affects the susceptibility to Diethylnitrosamine] which affects the expression of GPT protein (PMID 38866194)
- [ABTB1 protein affects the susceptibility to Diethylnitrosamine] which affects the expression of IL1B protein (PMID 38866194)
- MET protein inhibits the reaction [Diethylnitrosamine results in increased expression of ABTB2 mRNA] (PMID 17942915)
- MET protein inhibits the reaction [Diethylnitrosamine results in increased expression of ACO2 mRNA] (PMID 17942915)
- [Diethylnitrosamine co-treated with Phenobarbital] results in increased expression of ACOT9 mRNA (PMID 24535843)
- salvianolic acid B affects the reaction [SMAD3 protein modified form affects the reaction [Diethylnitrosamine results in increased expression of ACTA2 protein]] (PMID 33290806)
- salvianolic acid B inhibits the reaction [Diethylnitrosamine results in increased expression of ACTA2 protein] (PMID 33290806)
- SMAD3 protein modified form affects the reaction [Diethylnitrosamine results in increased expression of ACTA2 protein] (PMID 33290806)
- [Piperonyl Butoxide co-treated with Diethylnitrosamine] affects the methylation of ACTN3 gene (PMID 23968726)
- [Diethylnitrosamine co-treated with Phenobarbital] results in decreased expression of ADAM23 mRNA (PMID 24535843)
- [Diethylnitrosamine co-treated with Phenobarbital] results in decreased expression of ADAMDEC1 mRNA (PMID 24535843)
- [Diethylnitrosamine co-treated with Phenobarbital] results in increased expression of ADAMTSL4 mRNA (PMID 24535843)
- RB1 protein inhibits the reaction [Diethylnitrosamine results in increased expression of AEBP2 mRNA] (PMID 17854601)
- MET protein inhibits the reaction [Diethylnitrosamine results in increased expression of AFM mRNA] (PMID 17942915)
- [1,4-bis(2-(3,5-dichloropyridyloxy))benzene co-treated with Diethylnitrosamine] results in increased expression of AFP mRNA (PMID 21391223)
- [Diethylnitrosamine co-treated with Phenobarbital] results in increased expression of AFP mRNA (PMID 24535843)
- Diethylnitrosamine promotes the reaction [Carbon Tetrachloride results in increased expression of AFP mRNA] (PMID 23288052)
- Fosinopril inhibits the reaction [Diethylnitrosamine results in increased expression of AFP protein] (PMID 29859236)
- Losartan inhibits the reaction [Diethylnitrosamine results in increased expression of AFP protein] (PMID 29859236)
- Perindopril inhibits the reaction [Diethylnitrosamine results in increased expression of AFP protein] (PMID 29859236)
- [Phenobarbital co-treated with Diethylnitrosamine] results in increased expression of AFP mRNA (PMID 33398415)
- [Phenobarbital co-treated with Pregnenolone Carbonitrile co-treated with Diethylnitrosamine] results in increased expression of AFP mRNA (PMID 33398415)
- Sorafenib inhibits the reaction [Diethylnitrosamine results in increased expression of AFP protein] (PMID 29859236)
- IKBKB protein inhibits the reaction [Diethylnitrosamine results in increased expression of AGT mRNA] (PMID 18691550)
- MAPK14 protein inhibits the reaction [Diethylnitrosamine results in increased expression of AGT mRNA] (PMID 18691550)
- [Diethylnitrosamine co-treated with Phenobarbital] results in decreased expression of AGXT mRNA (PMID 24535843)
- MET protein inhibits the reaction [Diethylnitrosamine results in increased expression of AGXT mRNA] (PMID 17942915)
- [Diethylnitrosamine co-treated with Carbon Tetrachloride] results in decreased expression of AHCY mRNA (PMID 29127188)
- AHR protein affects the reaction [Diethylnitrosamine affects the expression of APAF1 mRNA] (PMID 19996281)
- AHR protein affects the reaction [Diethylnitrosamine results in increased expression of IL6 protein] (PMID 19996281)
- AHR protein affects the reaction [Diethylnitrosamine results in increased expression of TNF mRNA] (PMID 19996281)
- AHR protein affects the reaction [Diethylnitrosamine results in increased expression of TNF protein] (PMID 19996281)
- AHR protein inhibits the reaction [Diethylnitrosamine results in decreased expression of APAF1 mRNA] (PMID 19996281)
- AHR protein inhibits the reaction [Diethylnitrosamine results in decreased expression of CDKN1A mRNA] (PMID 19996281)
- AHR protein inhibits the reaction [Diethylnitrosamine results in decreased expression of CDKN2C mRNA] (PMID 19996281)
- AHR protein inhibits the reaction [Diethylnitrosamine results in decreased expression of DNMT1 mRNA] (PMID 19996281)
- AHR protein inhibits the reaction [Diethylnitrosamine results in decreased expression of HDAC1 mRNA] (PMID 19996281)
- AHR protein inhibits the reaction [Diethylnitrosamine results in decreased expression of MCM7 mRNA] (PMID 19996281)
- AHR protein inhibits the reaction [Diethylnitrosamine results in decreased expression of SIRT1 mRNA] (PMID 19996281)
- AHR protein inhibits the reaction [Diethylnitrosamine results in decreased expression of TRP53 mRNA] (PMID 19996281)
- AHR protein inhibits the reaction [Diethylnitrosamine results in decreased expression of TRP73 mRNA] (PMID 19996281)
- AHR protein inhibits the reaction [Diethylnitrosamine results in increased expression of CDC25B mRNA] (PMID 19996281)
- AHR protein inhibits the reaction [Diethylnitrosamine results in increased expression of PCNA mRNA] (PMID 19996281)
- AHR protein inhibits the reaction [Diethylnitrosamine results in increased expression of SERPINE1 mRNA] (PMID 19996281)
- AHR protein inhibits the reaction [Diethylnitrosamine results in increased expression of TGFB2 mRNA] (PMID 19996281)
- AHR protein promotes the reaction [Diethylnitrosamine results in increased expression of IL6 mRNA] (PMID 19996281)
- AHR protein results in decreased susceptibility to Diethylnitrosamine (PMID 19996281)
- Diethylnitrosamine promotes the reaction [AHR protein binds to CYP1A1 promoter] (PMID 15535986)
- [Piperonyl Butoxide co-treated with Diethylnitrosamine] results in increased expression of AHR mRNA (PMID 19690152)
- MET protein inhibits the reaction [Diethylnitrosamine results in increased expression of AHSA1 mRNA] (PMID 17942915)
- [Diethylnitrosamine co-treated with Phenobarbital] results in increased expression of AIRN mRNA (PMID 24535843)
- [Diethylnitrosamine co-treated with Phenobarbital] results in increased expression of AJUBA mRNA (PMID 24535843)
- AKR1A1 gene mutant form promotes the reaction [Diethylnitrosamine results in decreased abundance of Ascorbic Acid] (PMID 32805337)
- AKR1A1 gene mutant form results in increased susceptibility to Diethylnitrosamine (PMID 32805337)
- [AKR1A1 gene mutant form results in increased susceptibility to Diethylnitrosamine] which results in decreased abundance of Ascorbic Acid (PMID 32805337)
- [Diethylnitrosamine co-treated with Phenobarbital] results in increased expression of AKR1B7 mRNA (PMID 24535843)
- CTNNB1 protein inhibits the reaction [Diethylnitrosamine results in increased phosphorylation of AKT1 protein] (PMID 20583210)
- Diethylnitrosamine inhibits the reaction [Cholic Acid results in increased activity of and results in increased phosphorylation of AKT1 protein] (PMID 27151938)
- [Diethylnitrosamine co-treated with Phenobarbital] results in decreased expression of ALDH1B1 mRNA (PMID 24535843)
- [Diethylnitrosamine co-treated with Phenobarbital] results in increased expression of ALDH3A2 mRNA (PMID 24535843)
- [2,4,5,2',4',5'-hexachlorobiphenyl co-treated with Diethylnitrosamine] results in increased expression of ALDOB protein (PMID 23457121)
- RB1 protein inhibits the reaction [Diethylnitrosamine results in increased expression of ANAPC5 mRNA] (PMID 17854601)
- RB1 protein inhibits the reaction [Diethylnitrosamine results in increased expression of ANGPTL2 mRNA] (PMID 17854601)
- RB1 protein inhibits the reaction [Diethylnitrosamine results in increased expression of ANLN mRNA] (PMID 17854601)
- [Diethylnitrosamine co-treated with Phenobarbital] results in increased expression of ANXA2 mRNA (PMID 24535843)
- [Diethylnitrosamine co-treated with kojic acid co-treated with Ascorbic Acid] results in increased expression of ANXA5 mRNA (PMID 17917374)
- [Piperonyl Butoxide co-treated with Diethylnitrosamine] affects the methylation of AP1M1 gene (PMID 23968726)
- MET protein inhibits the reaction [Diethylnitrosamine results in increased expression of AP2B1 mRNA] (PMID 17942915)
- epigallocatechin gallate inhibits the reaction [Diethylnitrosamine results in decreased expression of APC mRNA] (PMID 27058323)
- epigallocatechin gallate inhibits the reaction [Diethylnitrosamine results in decreased expression of APC protein] (PMID 27058323)
- theaflavin inhibits the reaction [Diethylnitrosamine results in decreased expression of APC mRNA] (PMID 27058323)
- theaflavin inhibits the reaction [Diethylnitrosamine results in decreased expression of APC protein] (PMID 27058323)
- [Diethylnitrosamine co-treated with Phenobarbital] results in increased expression of APLNR mRNA (PMID 24535843)
- [Diethylnitrosamine co-treated with Phenobarbital] results in decreased expression of AQP4 mRNA (PMID 24535843)
- [Diethylnitrosamine co-treated with Phenobarbital] results in increased expression of AQP7 mRNA (PMID 24535843)
- [Piperonyl Butoxide co-treated with Diethylnitrosamine] affects the methylation of ARAP1 gene (PMID 23968726)
- MET protein inhibits the reaction [Diethylnitrosamine results in increased expression of ARG1 mRNA] (PMID 17942915)
- [Diethylnitrosamine co-treated with Phenobarbital] results in increased expression of ARG2 mRNA (PMID 24535843)
- MET protein inhibits the reaction [Diethylnitrosamine results in increased expression of ARHGAP19 mRNA] (PMID 17942915)
- MET protein inhibits the reaction [Diethylnitrosamine results in increased expression of ARHGAP5 mRNA] (PMID 17942915)
- MET protein inhibits the reaction [Diethylnitrosamine results in increased expression of ARHGEF19 mRNA] (PMID 17942915)
- MET protein inhibits the reaction [Diethylnitrosamine results in increased expression of ARL5A mRNA] (PMID 17942915)
- [dicyclanil co-treated with Diethylnitrosamine] results in increased expression of ARNT mRNA (PMID 19182440)
- Plant Extracts inhibits the reaction [[Diethylnitrosamine co-treated with dicyclanil] results in increased expression of ARNT mRNA] (PMID 19182440)
- MET protein inhibits the reaction [Diethylnitrosamine results in increased expression of ARRB1 mRNA] (PMID 17942915)
- [Piperonyl Butoxide co-treated with Diethylnitrosamine] affects the methylation of ARSB gene (PMID 23968726)
- [Piperonyl Butoxide co-treated with Diethylnitrosamine] affects the methylation of ART1 gene (PMID 23968726)
- [Diethylnitrosamine co-treated with Phenobarbital] results in decreased expression of AS3MT mRNA (PMID 24535843)
- MET protein inhibits the reaction [Diethylnitrosamine results in increased expression of ASB14 mRNA] (PMID 17942915)
- RB1 protein inhibits the reaction [Diethylnitrosamine results in increased expression of ASF1B mRNA] (PMID 17854601)
- MET protein inhibits the reaction [Diethylnitrosamine results in increased expression of ASNS mRNA] (PMID 17942915)
- [Diethylnitrosamine co-treated with Phenobarbital] results in decreased expression of ASPG mRNA (PMID 24535843)
- [Diethylnitrosamine co-treated with Phenobarbital] results in increased expression of ASPM mRNA (PMID 24535843)
- [Diethylnitrosamine co-treated with Piperonyl Butoxide] results in increased expression of ATF2 mRNA (PMID 19690152)
- [Diethylnitrosamine co-treated with Piperonyl Butoxide] results in increased expression of ATF3 mRNA (PMID 19690152)
- [Fenofibrate co-treated with Diethylnitrosamine] results in increased expression of ATF3 mRNA (PMID 18978307)
- ATM protein inhibits the reaction [Diethylnitrosamine results in increased cleavage of and results in increased activity of CASP3 protein] (PMID 19919837)
- ATM protein inhibits the reaction [Diethylnitrosamine results in increased expression of ATR mRNA] (PMID 19919837)
- ATM protein inhibits the reaction [Diethylnitrosamine results in increased expression of ATR protein] (PMID 19919837)
- ATM protein inhibits the reaction [Diethylnitrosamine results in increased expression of CDKN2A protein] (PMID 19919837)
- ATM protein inhibits the reaction [Diethylnitrosamine results in increased expression of CHEK1 mRNA] (PMID 19919837)
- ATM protein inhibits the reaction [Diethylnitrosamine results in increased expression of CHEK1 protein] (PMID 19919837)
- ATM protein inhibits the reaction [Diethylnitrosamine results in increased expression of TRP53 protein] (PMID 19919837)
- ATM protein promotes the reaction [Diethylnitrosamine results in increased expression of CCND1 protein] (PMID 19919837)
- ATM protein promotes the reaction [Diethylnitrosamine results in increased expression of TERT protein] (PMID 19919837)
- [Diethylnitrosamine co-treated with kojic acid co-treated with Ascorbic Acid] results in increased expression of ATM mRNA (PMID 17917374)
- RB1 protein inhibits the reaction [Diethylnitrosamine results in increased expression of ATM mRNA] (PMID 17854601)
- XRCC6 protein inhibits the reaction [Diethylnitrosamine results in increased phosphorylation of ATM protein] (PMID 18506893)
- MET protein inhibits the reaction [Diethylnitrosamine results in increased expression of ATP11C mRNA] (PMID 17942915)
- MET protein inhibits the reaction [Diethylnitrosamine results in decreased expression of ATP13A4 mRNA] (PMID 17942915)
- MET protein inhibits the reaction [Diethylnitrosamine results in decreased expression of ATP2A1 mRNA] (PMID 17942915)
- MET protein inhibits the reaction [Diethylnitrosamine results in increased expression of ATP8B4 mRNA] (PMID 17942915)
